MNXR159307: 2-lysophosphatidylcholine O-acyl transferase (18:1(9Z)/16:1(9Z))

Reaction: 1-18:1(9Z)-2-lysophosphatidylcholine + (9Z)-hexadecenoyl-CoA = Phosphatidylcholine(18:1(9Z)/16:1(9Z)) + CoA
Not balanced or not checked.

The same reaction in each source database:
- BiGG LPCAT_OLE_HDE_sn2_c (2-lysophosphatidylcholine O-acyl transferase (18:1(9Z)/16:1(9Z))): Coenzyme A + Phosphatidylcholine(18:1(9Z)/16:1(9Z)) = Hexadecenoyl-CoA (n-C16:1CoA) + 1-18:1(9Z)-2-lysophosphatidylcholine
